EC 2.4.1.379: GDP-Man:alpha-D-Gal-diphosphoundecaprenol alpha-1,3-mannosyltransferase

Reaction catalysed:
- alpha-D-galactosyl-di-trans,octa-cis-undecaprenyl diphosphate + GDP-alpha-D-mannose = alpha-D-mannosyl-(1->3)-alpha-D-galactosyl-diphospho-di-trans,octa-cis-undecaprenol + GDP + H(+)
Comments:
- The enzyme, present in Salmonella strains that belong to group C2, participates in the biosynthesis of the repeat unit of O antigens produced by these strains.
Class: Transferases (EC 2.-.-.-) > Glycosyltransferases (EC 2.4.-.-) > Hexosyltransferases (EC 2.4.1.-)
Rhea reactions: alpha-D-galactosyl-di-trans,octa-cis-undecaprenyl diphosphate + GDP-alpha-D-mannose = alpha-D-mannosyl-(1->3)-alpha-D-galactosyl-diphospho-di-trans,octa-cis-undecaprenol + GDP + H(+) (RHEA:66964)
